One subsystem of iY75_1357, a genome-scale metabolic model of Escherichia coli str. K-12 substr. W3110: 1 reaction and 5 genes.

reaction | equation | compartment | EC | gene rule | PMID
Phenylacetyl-CoA oxygenase/reductase | Hydrogen + O2 + Phenylacetyl-CoA => 1,2-Dihydroxy-1,2-dihydrophenylacetyl-CoA | cytosol | - | Y7U_RS07310 and Y7U_RS07320 and paaB [Y7U_RS07305] and Y7U_RS07315 and paaA [Y7U_RS07300] | -

Genes: Y7U_RS07310, Y7U_RS07320, paaB, Y7U_RS07315, paaA

Subsystem: Phenylalanine Metabolism